aseanostatin P1
Mus musculus, Comparative Toxicogenomics Database, MeSH C069641

Effects on cell and tissue processes:
- [Diquat affects fatty acid metabolic process] which results in increased abundance of aseanostatin P1, in Kidney (PMID 36851058)
